(+)-7-epi-12-hydroxy-12-oxojasmonoyl-L-isoleucine (cpd33463) in ModelSEED biochemistry

formula C18H25NO6, charge -2, mass 351.399; SMILES CC[C@H](C)[C@H](NC(=O)C[C@H]1CCC(=O)[C@H]1C/C=C\CC(=O)[O-])C(=O)[O-]; InChIKey JGWHHQHWBOQVJU-SIEWLTCVSA-L

Synonyms: (+)-7-iso-12-hydroxy-12-oxojasmonoyl-L-isoleucine; (3R, 7S)-12-hydroxy-12-oxojasmonoyl-L-isoleucine; (3R, 7S)-12-hydroxy-12-oxojasmonoyl-isoleucine; (3R, 7S)-12COOH-JA-Ile

MetaCyc CPD-19812

Formed in:
- O2 + Reduced flavin + (+)-7-epi-12-oxojasmonoyl-L-isoleucine <=> H2O + 2 H+ + Flavin + (+)-7-epi-12-hydroxy-12-oxojasmonoyl-L-isoleucine (rxn42509)
- 2 O2 + 2 Reduced flavin + (3R, 7S)-12-OH-JA-Ile <=> 3 H2O + 3 H+ + 2 Flavin + (+)-7-epi-12-hydroxy-12-oxojasmonoyl-L-isoleucine (rxn48532)